Reaction: taurocholate (MNXM1104296) [side 1] + 2 Na(+) (MNXM27) [side 1] = taurocholate (MNXM1104296) [side 2] + 2 Na(+) (MNXM27) [side 2]
Mass and charge balanced. Transport between compartments.
Compounds:
- taurocholate (MNXM1104296; chebi:36257), C26H44NO7S, charge -1, SMILES C[C@H](CCC(=O)NCCS(=O)(=O)[O-])[C@H]1CC[C@H]2[C@@H]3[C@H](O)C[C@@H]4C[C@H](O)CC[C@]4(C)[C@H]3C[C@H](O)[C@]12C
- Na(+) (MNXM27; chebi:29101), Na, charge 1, SMILES [Na+]

The same reaction in each source database:
- BiGG: 2 Sodium [cytosol] + Taurocholic acid C26H45NO7S [cytosol] = 2 Sodium [extracellular] + Taurocholic acid C26H45NO7S [extracellular]
- Rhea: taurocholate(out) + 2 Na(+)(out) = taurocholate(in) + 2 Na(+)(in)
- VMH: 2 Sodium [extracellular] + taurocholate [extracellular] => 2 Sodium [cytosol] + taurocholate [cytosol]

Names: Taurocholate transport via sodium cotransport

Source identifiers: BiGG TCHOLAt2, Rhea 71875, VMH TCHOLAt2
MetaNetX MNXR104743
